MNXR196284: 8-oxo-dGTP diphosphohydrolase

Reaction: diphosphate (MNXM11) + 8-oxo-dGMP (MNXM1371290) + H(+) (MNXM1) = 8-oxo-dGTP (MNXM1363616) + H2O (WATER)
Mass and charge balanced.
Compounds:
- diphosphate (MNXM11; chebi:33019), HO7P2, charge -3, SMILES [H]OP(=O)([O-])OP(=O)([O-])[O-]
- 8-oxo-dGMP (MNXM1371290; chebi:63224), C10H12N5O8P, charge -2, SMILES NC1=NC2=C(NC(=O)N2[C@H]2C[C@H](O)[C@@H](COP(=O)([O-])[O-])O2)C(=O)N1
- H(+) (MNXM1; mnx:PROTON), H, charge 1, SMILES [H+]
- 8-oxo-dGTP (MNXM1363616; chebi:77896), C10H12N5O14P3, charge -4, SMILES NC1=NC2=C(NC(=O)N2[C@H]2C[C@H](O)[C@@H](COP(=O)([O-])OP(=O)([O-])OP(=O)([O-])[O-])O2)C(=O)N1
- H2O (WATER; mnx:WATER), H2O, charge 0, SMILES [H]O[H]
EC numbers: 3.6.1; 3.6.1.55 (8-oxo-dGTP diphosphatase); 3.6.1.56 (2-hydroxy-dATP diphosphatase); 3.6.1.8 (ATP diphosphatase); 3.6.1.9 (nucleotide diphosphatase)

The same reaction in each source database:
- KEGG R09832 (8-oxo-dGTP diphosphohydrolase): 8-Oxo-dGTP + H2O <=> 8-Oxo-dGMP + Diphosphate
- MetaCyc RXN-11396: 8-oxo-dGTP + H2O => H+ + 8-oxo-dGMP + diphosphate
- Rhea 31575: 8-oxo-dGTP + H2O = 8-oxo-dGMP + diphosphate + H(+)
- SABIO-RK 10417: H2O + 8-oxo-dGTP = Diphosphate + 8-oxo-dGMP
